Possible Homo sapiens genes, matched automatically to the figure's text: CTNNB1, HMGB1, TLR4, IL6, WAS

Caption: Effects of microplastic exposure during pregnancy on maternal and birth outcomes. Mechanisms by which prenatal microplastic exposure damages maternal ovaries, uterus, and placenta, leading to altered neonatal birth outcomes. The abbreviations mentioned in the figure are as follows.MPs, microplastics; FSH, follicle-stimulating hormone; E2, estradiol; TE, testosterone; SOD, superoxide dismutase; LPO, lipid peroxidation; Wnt/β-Catenin, Wingless/β-catenin signaling pathway; HMGB1, high mobility group box 1; Acetyl-HMGB1, acetylated high mobility group box 1; TLR4, toll-like receptor 4; NOX2, NADPH oxidase 2; IRE1α, inositol-requiring enzyme 1 alpha; JNK, c-Jun N-terminal kinase; GRP78, glucose-regulated protein 78; Bcl-2, B-cell lymphoma 2; Caspase-2, cysteine-aspartic protease 2; Caspase-3, cysteine-aspartic protease 3; TNF-α, tumor necrosis factor-alpha; IL-6, interleukin 6; IL-4, interleukin 4; 11β-HSD2, 11β-hydroxysteroid dehydrogenase type 2; GR-α, glucocorticoid receptor alpha
Paper: Health Risks of
Prenatal and Early-Life Microplastics
Exposure: A Comprehensive Review. Haopeng Zhang, et al. Environ Health (Wash). 2025 Dec 30;4(4). PMC13097170, F2
Pathway figure: Microplastic exposure during pregnancy on maternal and birth outcomes
